MNXR148587: beta-N-acetylhexosaminidase

Reaction: N-acetyl-D-galactosamine (MNXM1105933) + Globotriaosylceramide (MNXM729468) = Globoside (MNXM736490) + H2O (WATER)
Not balanced or not checked.
Compounds:
- N-acetyl-D-galactosamine (MNXM1105933; chebi:28037), C8H15NO6, charge 0, SMILES CC(=O)N[C@H]1C(O)O[C@H](CO)[C@H](O)[C@@H]1O
- Globotriaosylceramide (MNXM729468; keggG:G00093)
- Globoside (MNXM736490; keggG:G00094)
- H2O (WATER; mnx:WATER), H2O, charge 0, SMILES [H]O[H]
EC numbers: 3.2.1.52 (beta-N-acetylhexosaminidase)

The same reaction in each source database:
- KEGG R05963: H2O + Globoside <=> N-Acetyl-D-galactosamine + Globotriaosylceramide
